Pathway figure: Estrogen synthesis and signaling pathways during ageing: from periphery to brain
Paper: Estrogen synthesis and signaling pathways during ageing: from periphery to brain. Jie Cui, et al. Trends Mol Med. ;19(3):197-209. PMC3595330, F5

Caption: Estrogen can reduce Aβ production by favoring the non-amyloidogenic pathway of APP processing through activation of the MAPK/ERK or PKC pathways, while simultaneously promoting Aβ clearance in several ways, such as stimulating microglial phagocytosis and degradation as well as regulating levels of major enzymes involved in Aβ degradation.
